# peptidoglycan-N-acetylglucosamine deacetylase
EC 3.5.1.104
Class: Hydrolases > Acting on carbon-nitrogen bonds, other than peptide bonds > In linear amides
Systematic name: peptidoglycan-N-acetylglucosamine amidohydrolase
Also called: HP310; PgdA; SpPgdA; BC1960; peptidoglycan deacetylase; N-acetylglucosamine deacetylase; peptidoglycan GlcNAc deacetylase; peptidoglycan N-acetylglucosamine deacetylase; PG N-deacetylase

Reaction:
* peptidoglycan-N-acetyl-D-glucosamine + H2O = peptidoglycan-D-glucosamine + acetate

Reactions in KEGG:
* Peptidoglycan(N-acetyl-D-glucosamine) + n H2O <=> Peptidoglycan-D-glucosamine + n Acetate (R09721)

Substrates:
* peptidoglycan-N-acetyl-D-glucosamine; H2O

Products:
* peptidoglycan-D-glucosamine; acetate

Comment:
* Modification of peptidoglycan by N-deacetylation is an important factor in virulence of Helicobacter pylori, Listeria monocytogenes and Streptococcus suis [4-6]. The enzyme from Streptococcus pneumoniae is a metalloenzyme using a His-His-Asp zinc-binding triad with a nearby aspartic acid and histidine acting as the catalytic base and acid, respectively [3].

Orthologs:
* peptidoglycan-N-acetylglucosamine deacetylase (pgdA, K22278)

History:
* EC 3.5.1.104 created 2010

References:
* Psylinakis E et al. Peptidoglycan N-acetylglucosamine deacetylases from Bacillus cereus, highly conserved proteins in Bacillus anthracis. J Biol Chem 280:30856-63 (2005) PMID:15961396
* Tsalafouta A et al. Purification, crystallization and preliminary X-ray analysis of the peptidoglycan N-acetylglucosamine deacetylase BC1960 from Bacillus cereus in the presence of its substrate (GlcNAc)6. Acta Crystallogr Sect F Struct Biol Cryst Commun 64:203-5 (2008) PMID:18323609
* Blair DE et al. Structure and metal-dependent mechanism of peptidoglycan deacetylase, a streptococcal virulence factor. Proc Natl Acad Sci U S A 102:15429-34 (2005) PMID:16221761
* Wang G et al. Oxidative stress-induced peptidoglycan deacetylase in Helicobacter pylori. J Biol Chem 284:6790-800 (2009) PMID:19147492
* Popowska M et al. Inactivation of the wall-associated de-N-acetylase (PgdA) of Listeria monocytogenes results in greater susceptibility of the cells to induced autolysis. J Microbiol Biotechnol 19:932-45 (2009) PMID:19809250
* Fittipaldi N et al. Significant contribution of the pgdA gene to the virulence of Streptococcus suis. Mol Microbiol 70:1120-35 (2008) PMID:18990186
